Pathway figure: Proposed model for the role of Isc1 and Cdc55 in the HU-induced signaling pathway
Paper: Yeast Sphingolipid Phospholipase Gene ISC1 Regulates the Spindle Checkpoint by a CDC55-Dependent Mechanism. Nabil Matmati, et al. Mol Cell Biol. 2020 Jun;40(12):e00340-19. PMC7261723, F8
Possible Homo sapiens genes, matched automatically to the figure's text: BUB1, NET1, CIB2, CDC14A, PC, CDC20, APC, INCENP

Caption: Proposed model for the role of Isc1 and Cdc55 in the HU-induced signaling pathway. When cells are treated with HU, a checkpoint signal would be activated through the SLPS genes. SLPS genes transmit the signal to Isc1, which produces C18:1 phytoceramides, which functions as a signal to directly activate Cdc55 and thus its downstream targets Cdc16, Cdc23, Cdc27, Cdc14, Net1, Clb2, and Clb5 or inhibit SWE1 kinase and its target Cdc28 kinase. Cdc55 phosphatase activity controls Cdc28 and APC/cdc20 activity through its multiple downstream targets. Swe1 can act directly on the activation of Cdc28, which then acts on APC/cdc20, with the latter triggering chromatid separation through pds1 (securin), Esp1 (separase), and cohesin cleavage. Separase can also regulate INCENP (Sli15)-Aurora B (Ipl1) anaphase spindle function through Cdc14 released from Net1 entrapment in the nucleolus. Cdc14 dephosphorylates Sli15 and thereby directs the chromosomal passenger complex (CPC) to the spindle midzone and away from kinetochores. Dam1, part of the DASH complex, couples the kinetochores to spindle microtubules. Dam1 is directly activated by Ipl1 phosphorylation and is essential for proper chromosome segregation. Dam1 interacts with another mitotic spindle protein, She1. Kin4 is activated by Elm1 kinase, it inhibits the mitotic exit network (MEN), and it prevents cell cycle progression when the spindle position checkpoint (SPOC) is activated. SLSP proteins are highlighted in blue, Csm3-related proteins in red. Potential Cdc55 substrates, identified in our phosphoproteomics study, are highlighted in green.
